Ortholog: glucuronoarabinoxylan endo-1,4-beta-xylanase
KEGG ortholog K15924
Symbol: xynC
EC: 3.2.1.136

Functional classification:
  KEGG Orthology (KO) > Not Included in Pathway or Brite > Unclassified: metabolism > Enzymes with EC numbers
  Enzymes > 3. Hydrolases > 3.2  Glycosylases > 3.2.1  Glycosidases, i.e. enzymes that hydrolyse O- and S-glycosyl compounds > 3.2.1.136  glucuronoarabinoxylan endo-1,4-beta-xylanase

Genes in model organisms:
  Bacillus subtilis subsp. subtilis 168: xynC

Cross-references:
  GO: 0033940
  CAZy: GH5

References:
  St John FJ et al. Characterization of XynC from Bacillus subtilis subsp. subtilis strain 168 and analysis of its role in depolymerization of glucuronoxylan. J Bacteriol 188:8617-26 (2006) doi:10.1128/JB.01283-06
